Text mining of the figure suggests these Homo sapiens genes: C1S, MASP2, C3, C2, FH, C4B, CD46, CR2, C5, C6, C7, VTN

Caption: Schematic diagram of the complement system. The complement system can be activated via the classical pathway (CP), the lectin pathway (LP), or the alternative pathway (AP). These three pathways have their own pattern in forming C3 convertase: C4b2a or C3bBb. The C3a binds its anaphylatoxin receptor the C3aR, while C3b can induce phagocytosis of opsonized targets and its further degradation products, iC3b, C3c and C3d/C3dg are able to bind various complement receptors. C3b can also bind to the former C3 convertase, which then results in formation of the C5 convertases: C4bC2aC3b or C3bBbC3b. The C5 convertases cleaves C5 into the C5a and C5b. The C5a binds its anaphylatoxin receptor the C5aR1 and C5aR2, whereas C5b, C6, C7, C8 and up to 16 molecules of C9 bind together to form the MAC, which forms a channel on the surface of targeted cells and causes cells to swell and lysis. In addition to the rate-limiting effect of the C3 and C5 convertase, there are also soluble regulatory proteins (i.e., C1INH, C4BP, and FH) and membrane regulatory proteins (i.e., CR1, CD46, and CD55) that regulate the activation of complement cascades. The anaphylatoxins C3a and C5a mediate inflammatory mudulation through binding to their receptors, respectively. MBL, mannose binding lectin; MASP, MBL associated serine protease; FD, factor D; FB, factor B; FH, factor H; C1INH, C1 inhibitor; FI, factor I; C4BP, C4b-binding protein; CR, complement receptor; MAC, membrane attack complex, SP, S protein.
Paper: The role of the complosome in health and disease. Fang Xiao, et al. Front Immunol. 2023;14:1146167. PMC10036758, F1
Pathway figure: The complosome in health and disease
